MNXR169425: reaction in the MetaNetX namespace

Reaction: decanoyl-CoA + H2O = adenosine 3',5'-bisphosphate + decanoyl-4'-phosphopantetheine + 2 H(+)
Mass and charge balanced.
Compounds:
- decanoyl-CoA (MNXM1092836; chebi:61430), C31H50N7O17P3S, charge -4, SMILES CCCCCCCCCC(=O)SCCNC(=O)CCNC(=O)[C@H](O)C(C)(C)COP(=O)([O-])OP(=O)([O-])OC[C@H]1O[C@@H](N2C=NC3=C2N=CN=C3N)[C@H](O)[C@@H]1OP(=O)([O-])[O-]
- H2O (WATER; mnx:WATER), H2O, charge 0, SMILES [H]O[H]
- adenosine 3',5'-bisphosphate (MNXM1103458; chebi:58343), C10H11N5O10P2, charge -4, SMILES NC1=NC=NC2=C1N=CN2[C@@H]1O[C@H](COP(=O)([O-])[O-])[C@@H](OP(=O)([O-])[O-])[C@H]1O
- decanoyl-4'-phosphopantetheine (MNXM163351; chebi:132014), C21H39N2O8PS, charge -2, SMILES CCCCCCCCCC(=O)SCCNC(=O)CCNC(=O)[C@H](O)C(C)(C)COP(=O)([O-])[O-]
- H(+) (MNXM1; mnx:PROTON), H, charge 1, SMILES [H+]

The same reaction in each source database:
- Rhea 50020: decanoyl-CoA + H2O = decanoyl-4'-phosphopantetheine + adenosine 3',5'-bisphosphate + 2 H(+)
